ugt5c3 (ZFIN:ZDB-GENE-050419-23)
Organism: Danio rerio
Type: Gene Ontology causal activity model

Annotated activities:
- ugt5c3 has glucuronosyltransferase activity [PMID 24728488]